Bccip (MGI:MGI:1913415)
Organism: Mus musculus
Type: Gene Ontology causal activity model

Annotated activities:
- Bccip has kinase regulator activity [sequence orthology: GO_REF:0000008]
- Bccip acts causally upstream of or within regulation of cyclin-dependent protein serine/threonine kinase activity [sequence orthology: GO_REF:0000008]
Other statements:
- Bccip (part of nuclear cyclin-dependent protein kinase holoenzyme complex) [sequence orthology: GO_REF:0000008]